RHEA:54608: N(epsilon)-GMP-L-lysyl-[protein] + a 5'-end diphospho-(purine-ribonucleoside) in mRNA + 2 H(+) = a 5'-end (5'-triphosphoguanosine)-(purine-ribonucleoside) in mRNA + L-lysyl-[protein]

Left side:
- N(epsilon)-GMP-L-lysyl-[protein]: GENERIC:13946; reactive part N(epsilon)-GMP-L-lysine residue (CHEBI:138294)
- a 5'-end diphospho-(purine-ribonucleoside) in mRNA: GENERIC:13929; reactive part a 5'-diphospho-(purine-ribonucleoside) residue (CHEBI:138276)
- 2 x H(+) [hydron]: CHEBI:15378; formula H, charge 1; SMILES [H+]
Right side:
- a 5'-end (5'-triphosphoguanosine)-(purine-ribonucleoside) in mRNA: GENERIC:13407; reactive part a 5'-(5'-triphosphoguanosine)-(purine-ribonucleoside) residue (CHEBI:136896)
- L-lysyl-[protein]: GENERIC:9752; reactive part L-lysine residue (CHEBI:29969)
Reaction SMILES (left to right): *N[C@@H](CCCCNP(=O)([O-])OC[C@H]1O[C@@H](N2C=NC3=C2N=C(N)NC3=O)[C@H](O)[C@@H]1O)C(*)=O.*O[C@H]1[C@@H](O)[C@H](*)O[C@@H]1COP(=O)([O-])OP(=O)([O-])[O-].[H+].[H+]>>*O[C@H]1[C@@H](O)[C@H](*)O[C@@H]1COP(=O)([O-])OP(=O)([O-])OP(=O)([O-])OC[C@H]1O[C@@H](N2C=NC3=C2N=C(N)NC3=O)[C@H](O)[C@@H]1O.*N[C@@H](CCCC[NH3+])C(*)=O
Status: approved, chemically balanced.
Comment: RHEA:54608 part of RHEA:54592
Specific form of: N(epsilon)-GMP-L-lysyl-[protein] + a 5'-end diphospho-ribonucleoside in mRNA + 2 H(+) = a 5'-end (5'-triphosphoguanosine)-ribonucleoside in mRNA + L-lysyl-[protein] (RHEA:67016)
General form of 2 reaction(s):
- a 5'-end diphospho-adenosine in mRNA + N(epsilon)-GMP-L-lysyl-[protein] + 2 H(+) = a 5'-end (5'-triphosphoguanosine)-adenosine in mRNA + L-lysyl-[protein] (RHEA:60840)
- a 5'-end diphospho-guanosine in mRNA + N(epsilon)-GMP-L-lysyl-[protein] + 2 H(+) = a 5'-end (5'-triphosphoguanosine)-guanosine in mRNA + L-lysyl-[protein] (RHEA:60848)

Literature: PMID:7991582, PMID:27317694, PMID:21956912, PMID:6264433
